Lipoic acid metabolism in Homo sapiens
Subsystem of Human-GEM, a genome-scale metabolic model of Homo sapiens. It holds 5 reactions and 11 genes.

1. dihydrolipoamide dehydrogenase (lipoic acid) (MAR06397), EC 1.8.1.4
   H+ + lipoic acid + NADH ⇌ dihydrolipoate + NAD+  (cytosol)
   Genes: DLD
   MetaNetX MNXR197657

2. protein N6-(dihydrolipoyl)lysine:NAD+ oxidoreductase (MAR06404), EC 1.8.1.4
   [protein]-N6-(lipoyl)lysine + H+ + NADH ⇌ [protein]-N6-(dihydrolipoyl)lysine + NAD+  (mitochondria)
   Genes: DLD
   KEGG R08550; MetaNetX MNXR150330

3. lipoyl transfer from H protein to E2 (LIPT1) (MAR20168), EC 2.3.1.200
   [protein]-N6-(lipoyl)lysine + NH3 → lipoamide + [glycine cleavage system H protein]-L-lysine  (mitochondria)
   Genes: LIPT1
   Evidence: PMID 29987032

4. octanoyl-[acp]:protein N6-octanoyltransferase (MAR06402), EC 2.3.1.181
   octanoyl-[ACP] + [glycine cleavage system H protein]-L-lysine → [protein]-N6-(octanoyl)lysine + mitoACP  (mitochondria)
   Genes: NDUFAB1 and GCSH and LIPT2
   Evidence: PMID 24777537, 28757203
   Rhea 17666; KEGG R07766, R07769

5. lipoyl synthase (MAR06403), EC 2.8.1.8
   [protein]-N6-(octanoyl)lysine + 3 H+ + NADPH + 2 SAM + 4Fe4S iron-sulfur cluster → [protein]-N6-(dihydrolipoyl)lysine + 2 5-deoxyadenosine + 4 Fe2+ + 2 H2S + 2 methionine + NADP+  (mitochondria)
   Genes: (LIAS and FDX1 and GCSH and FDXR and ISCA1) or (LIAS and FDX1 and GCSH and FDXR and ISCA2) or (LIAS and FDX1 and GCSH and FDXR and NFU1)
   Evidence: PMID 24777537, 31493409, 36281303, 37453661
   Rhea 16586; KEGG R07767; MetaNetX MNXR111355